# LOC100861969
Organism: Mus musculus

Receptors in cell-cell communication lists:
- Cd40 (Tumor necrosis factor receptor superfamily member 5): listed by LIANA mouse consensus